6-fluorotestosterone
Xenopus laevis, Comparative Toxicogenomics Database, MeSH C017321

Interactions in context:
- 17 alpha-Hydroxyprogesterone Caproate inhibits the reaction [[6-fluorotestosterone co-treated with Norgestrel] binds to and results in increased activity of AR.L protein] (PMID 33049310)
- 17-alpha-Hydroxyprogesterone inhibits the reaction [[6-fluorotestosterone co-treated with Norgestrel] binds to and results in increased activity of AR.L protein] (PMID 33049310)
- 1-hydroxypyrene inhibits the reaction [[6-fluorotestosterone co-treated with Norgestrel] binds to and results in increased activity of AR.L protein] (PMID 33049310)
- 2,2-bis(4-hydroxyphenyl)-1,1,1-trichloroethane inhibits the reaction [[6-fluorotestosterone co-treated with Norgestrel] binds to and results in increased activity of AR.L protein] (PMID 33049310)
- 2,2'-bisphenol F inhibits the reaction [[6-fluorotestosterone co-treated with Norgestrel] binds to and results in increased activity of AR.L protein] (PMID 33049310)
- 2,4,5-trichlorophenol inhibits the reaction [[6-fluorotestosterone co-treated with Norgestrel] binds to and results in increased activity of AR.L protein] (PMID 33049310)
- 2,4,6-triiodophenol inhibits the reaction [[6-fluorotestosterone co-treated with Norgestrel] binds to and results in increased activity of AR.L protein] (PMID 33049310)
- 2,5-di-tert-butylhydroquinone inhibits the reaction [[6-fluorotestosterone co-treated with Norgestrel] binds to and results in increased activity of AR.L protein] (PMID 33049310)
- 2-chloro-4-phenylphenol inhibits the reaction [[6-fluorotestosterone co-treated with Norgestrel] binds to and results in increased activity of AR.L protein] (PMID 33049310)
- 2-tert-butylhydroquinone inhibits the reaction [[6-fluorotestosterone co-treated with Norgestrel] binds to and results in increased activity of AR.L protein] (PMID 33049310)
- 2-tolidine inhibits the reaction [[6-fluorotestosterone co-treated with Norgestrel] binds to and results in increased activity of AR.L protein] (PMID 33049310)
- 3-iodo-2-propynylbutylcarbamate inhibits the reaction [[6-fluorotestosterone co-treated with Norgestrel] binds to and results in increased activity of AR.L protein] (PMID 33049310)
- 3-phenoxybenzylalcohol inhibits the reaction [[6-fluorotestosterone co-treated with Norgestrel] binds to and results in increased activity of AR.L protein] (PMID 33049310)
- 4,4'-dichlorodiphenyl sulfone inhibits the reaction [[6-fluorotestosterone co-treated with Norgestrel] binds to and results in increased activity of AR.L protein] (PMID 33049310)
- 4-cumylphenol inhibits the reaction [[6-fluorotestosterone co-treated with Norgestrel] binds to and results in increased activity of AR.L protein] (PMID 33049310)
- 4-phenylphenol inhibits the reaction [[6-fluorotestosterone co-treated with Norgestrel] binds to and results in increased activity of AR.L protein] (PMID 33049310)
- 4-tert-octylphenol inhibits the reaction [[6-fluorotestosterone co-treated with Norgestrel] binds to and results in increased activity of AR.L protein] (PMID 33049310)
- 6-fluorotestosterone binds to and results in increased activity of AR.L protein (PMID 33049310)
- [6-fluorotestosterone co-treated with Norgestrel] binds to and results in increased activity of AR.L protein (PMID 33049310)
- 7-dimethylamino-4-methylcoumarin inhibits the reaction [[6-fluorotestosterone co-treated with Norgestrel] binds to and results in increased activity of AR.L protein] (PMID 33049310)
- 9,10-Dimethyl-1,2-benzanthracene inhibits the reaction [[6-fluorotestosterone co-treated with Norgestrel] binds to and results in increased activity of AR.L protein] (PMID 33049310)
- 9-phenanthrol inhibits the reaction [[6-fluorotestosterone co-treated with Norgestrel] binds to and results in increased activity of AR.L protein] (PMID 33049310)
- acetochlor inhibits the reaction [[6-fluorotestosterone co-treated with Norgestrel] binds to and results in increased activity of AR.L protein] (PMID 33049310)
- acetyl methyl tetramethyl tetralin inhibits the reaction [[6-fluorotestosterone co-treated with Norgestrel] binds to and results in increased activity of AR.L protein] (PMID 33049310)
- afimoxifene inhibits the reaction [[6-fluorotestosterone co-treated with Norgestrel] binds to and results in increased activity of AR.L protein] (PMID 33049310)
- alpha-isomethylionone inhibits the reaction [[6-fluorotestosterone co-treated with Norgestrel] binds to and results in increased activity of AR.L protein] (PMID 33049310)
- Androstenedione inhibits the reaction [[6-fluorotestosterone co-treated with Norgestrel] binds to and results in increased activity of AR.L protein] (PMID 33049310)
- Apigenin inhibits the reaction [[6-fluorotestosterone co-treated with Norgestrel] binds to and results in increased activity of AR.L protein] (PMID 33049310)
- atraric acid inhibits the reaction [[6-fluorotestosterone co-treated with Norgestrel] binds to and results in increased activity of AR.L protein] (PMID 33049310)
- Azinphosmethyl inhibits the reaction [[6-fluorotestosterone co-treated with Norgestrel] binds to and results in increased activity of AR.L protein] (PMID 33049310)
- bicalutamide inhibits the reaction [[6-fluorotestosterone co-treated with Norgestrel] binds to and results in increased activity of AR.L protein] (PMID 33049310)
- bifenthrin inhibits the reaction [[6-fluorotestosterone co-treated with Norgestrel] binds to and results in increased activity of AR.L protein] (PMID 33049310)
- bisphenol AF inhibits the reaction [[6-fluorotestosterone co-treated with Norgestrel] binds to and results in increased activity of AR.L protein] (PMID 33049310)
- bisphenol A inhibits the reaction [[6-fluorotestosterone co-treated with Norgestrel] binds to and results in increased activity of AR.L protein] (PMID 33049310)
- bromadiolone inhibits the reaction [[6-fluorotestosterone co-treated with Norgestrel] binds to and results in increased activity of AR.L protein] (PMID 33049310)
- bromuconazole inhibits the reaction [[6-fluorotestosterone co-treated with Norgestrel] binds to and results in increased activity of AR.L protein] (PMID 33049310)
- butylbenzyl phthalate inhibits the reaction [[6-fluorotestosterone co-treated with Norgestrel] binds to and results in increased activity of AR.L protein] (PMID 33049310)
- butylphen inhibits the reaction [[6-fluorotestosterone co-treated with Norgestrel] binds to and results in increased activity of AR.L protein] (PMID 33049310)
- chlorobenzilate inhibits the reaction [[6-fluorotestosterone co-treated with Norgestrel] binds to and results in increased activity of AR.L protein] (PMID 33049310)
- chloroxylenol inhibits the reaction [[6-fluorotestosterone co-treated with Norgestrel] binds to and results in increased activity of AR.L protein] (PMID 33049310)
- Clomiphene inhibits the reaction [[6-fluorotestosterone co-treated with Norgestrel] binds to and results in increased activity of AR.L protein] (PMID 33049310)
- clorophene inhibits the reaction [[6-fluorotestosterone co-treated with Norgestrel] binds to and results in increased activity of AR.L protein] (PMID 33049310)
- Coumaphos inhibits the reaction [[6-fluorotestosterone co-treated with Norgestrel] binds to and results in increased activity of AR.L protein] (PMID 33049310)
- cyfluthrin inhibits the reaction [[6-fluorotestosterone co-treated with Norgestrel] binds to and results in increased activity of AR.L protein] (PMID 33049310)
- cypermethrin inhibits the reaction [[6-fluorotestosterone co-treated with Norgestrel] binds to and results in increased activity of AR.L protein] (PMID 33049310)
- Cyproterone Acetate inhibits the reaction [[6-fluorotestosterone co-treated with Norgestrel] binds to and results in increased activity of AR.L protein] (PMID 33049310)
- d,d-T80-prallethrin inhibits the reaction [[6-fluorotestosterone co-treated with Norgestrel] binds to and results in increased activity of AR.L protein] (PMID 33049310)
- DDT inhibits the reaction [[6-fluorotestosterone co-treated with Norgestrel] binds to and results in increased activity of AR.L protein] (PMID 33049310)
- Dehydroepiandrosterone inhibits the reaction [[6-fluorotestosterone co-treated with Norgestrel] binds to and results in increased activity of AR.L protein] (PMID 33049310)
- devrinol inhibits the reaction [[6-fluorotestosterone co-treated with Norgestrel] binds to and results in increased activity of AR.L protein] (PMID 33049310)
- diallyl phthalate inhibits the reaction [[6-fluorotestosterone co-treated with Norgestrel] binds to and results in increased activity of AR.L protein] (PMID 33049310)
- Dibutyl Phthalate inhibits the reaction [[6-fluorotestosterone co-treated with Norgestrel] binds to and results in increased activity of AR.L protein] (PMID 33049310)
- Dichlorodiphenyldichloroethane inhibits the reaction [[6-fluorotestosterone co-treated with Norgestrel] binds to and results in increased activity of AR.L protein] (PMID 33049310)
- Dichlorodiphenyl Dichloroethylene inhibits the reaction [[6-fluorotestosterone co-treated with Norgestrel] binds to and results in increased activity of AR.L protein] (PMID 33049310)
- dicloran inhibits the reaction [[6-fluorotestosterone co-treated with Norgestrel] binds to and results in increased activity of AR.L protein] (PMID 33049310)
- Diethylstilbestrol inhibits the reaction [[6-fluorotestosterone co-treated with Norgestrel] binds to and results in increased activity of AR.L protein] (PMID 33049310)
- dimethomorph inhibits the reaction [[6-fluorotestosterone co-treated with Norgestrel] binds to and results in increased activity of AR.L protein] (PMID 33049310)
- diniconazole inhibits the reaction [[6-fluorotestosterone co-treated with Norgestrel] binds to and results in increased activity of AR.L protein] (PMID 33049310)
- di-n-pentyl phthalate inhibits the reaction [[6-fluorotestosterone co-treated with Norgestrel] binds to and results in increased activity of AR.L protein] (PMID 33049310)
- diphenyl phosphite inhibits the reaction [[6-fluorotestosterone co-treated with Norgestrel] binds to and results in increased activity of AR.L protein] (PMID 33049310)
- Disulfiram inhibits the reaction [[6-fluorotestosterone co-treated with Norgestrel] binds to and results in increased activity of AR.L protein] (PMID 33049310)
- dithiopyr inhibits the reaction [[6-fluorotestosterone co-treated with Norgestrel] binds to and results in increased activity of AR.L protein] (PMID 33049310)
- Diuron inhibits the reaction [[6-fluorotestosterone co-treated with Norgestrel] binds to and results in increased activity of AR.L protein] (PMID 33049310)
- Endosulfan inhibits the reaction [[6-fluorotestosterone co-treated with Norgestrel] binds to and results in increased activity of AR.L protein] (PMID 33049310)
- enilconazole inhibits the reaction [[6-fluorotestosterone co-treated with Norgestrel] binds to and results in increased activity of AR.L protein] (PMID 33049310)
- Equilin inhibits the reaction [[6-fluorotestosterone co-treated with Norgestrel] binds to and results in increased activity of AR.L protein] (PMID 33049310)
- Estriol inhibits the reaction [[6-fluorotestosterone co-treated with Norgestrel] binds to and results in increased activity of AR.L protein] (PMID 33049310)
- Estrone inhibits the reaction [[6-fluorotestosterone co-treated with Norgestrel] binds to and results in increased activity of AR.L protein] (PMID 33049310)
- ethafluralin inhibits the reaction [[6-fluorotestosterone co-treated with Norgestrel] binds to and results in increased activity of AR.L protein] (PMID 33049310)
- Ethinyl Estradiol inhibits the reaction [[6-fluorotestosterone co-treated with Norgestrel] binds to and results in increased activity of AR.L protein] (PMID 33049310)
- Fadrozole inhibits the reaction [[6-fluorotestosterone co-treated with Norgestrel] binds to and results in increased activity of AR.L protein] (PMID 33049310)
- fenamiphos inhibits the reaction [[6-fluorotestosterone co-treated with Norgestrel] binds to and results in increased activity of AR.L protein] (PMID 33049310)
- fenarimol inhibits the reaction [[6-fluorotestosterone co-treated with Norgestrel] binds to and results in increased activity of AR.L protein] (PMID 33049310)
- Fenitrothion inhibits the reaction [[6-fluorotestosterone co-treated with Norgestrel] binds to and results in increased activity of AR.L protein] (PMID 33049310)
- Fenthion inhibits the reaction [[6-fluorotestosterone co-treated with Norgestrel] binds to and results in increased activity of AR.L protein] (PMID 33049310)
- Finasteride inhibits the reaction [[6-fluorotestosterone co-treated with Norgestrel] binds to and results in increased activity of AR.L protein] (PMID 33049310)
- fludioxonil inhibits the reaction [[6-fluorotestosterone co-treated with Norgestrel] binds to and results in increased activity of AR.L protein] (PMID 33049310)
- flumetralin inhibits the reaction [[6-fluorotestosterone co-treated with Norgestrel] binds to and results in increased activity of AR.L protein] (PMID 33049310)
- fluoranthene inhibits the reaction [[6-fluorotestosterone co-treated with Norgestrel] binds to and results in increased activity of AR.L protein] (PMID 33049310)
- Flutamide inhibits the reaction [[6-fluorotestosterone co-treated with Norgestrel] binds to and results in increased activity of AR.L protein] (PMID 33049310)
- Genistein inhibits the reaction [[6-fluorotestosterone co-treated with Norgestrel] binds to and results in increased activity of AR.L protein] (PMID 33049310)
- hydroxyflutamide inhibits the reaction [[6-fluorotestosterone co-treated with Norgestrel] binds to and results in increased activity of AR.L protein] (PMID 33049310)
- iprodione inhibits the reaction [[6-fluorotestosterone co-treated with Norgestrel] binds to and results in increased activity of AR.L protein] (PMID 33049310)
- Linuron inhibits the reaction [[6-fluorotestosterone co-treated with Norgestrel] binds to and results in increased activity of AR.L protein] (PMID 33049310)
- Melengestrol Acetate inhibits the reaction [[6-fluorotestosterone co-treated with Norgestrel] binds to and results in increased activity of AR.L protein] (PMID 33049310)
- Mestranol inhibits the reaction [[6-fluorotestosterone co-treated with Norgestrel] binds to and results in increased activity of AR.L protein] (PMID 33049310)
- metconazole inhibits the reaction [[6-fluorotestosterone co-treated with Norgestrel] binds to and results in increased activity of AR.L protein] (PMID 33049310)
- Metformin inhibits the reaction [[6-fluorotestosterone co-treated with Norgestrel] binds to and results in increased activity of AR.L protein] (PMID 33049310)
- Methoxychlor inhibits the reaction [[6-fluorotestosterone co-treated with Norgestrel] binds to and results in increased activity of AR.L protein] (PMID 33049310)
- Methyl Parathion inhibits the reaction [[6-fluorotestosterone co-treated with Norgestrel] binds to and results in increased activity of AR.L protein] (PMID 33049310)
- metolachlor inhibits the reaction [[6-fluorotestosterone co-treated with Norgestrel] binds to and results in increased activity of AR.L protein] (PMID 33049310)
- Mitotane inhibits the reaction [[6-fluorotestosterone co-treated with Norgestrel] binds to and results in increased activity of AR.L protein] (PMID 33049310)
- N-(2-ethylhexyl)-5-norbornene-2,3-dicarboxamide inhibits the reaction [[6-fluorotestosterone co-treated with Norgestrel] binds to and results in increased activity of AR.L protein] (PMID 33049310)
- nilutamide inhibits the reaction [[6-fluorotestosterone co-treated with Norgestrel] binds to and results in increased activity of AR.L protein] (PMID 33049310)
- nitrofen inhibits the reaction [[6-fluorotestosterone co-treated with Norgestrel] binds to and results in increased activity of AR.L protein] (PMID 33049310)
- nonylphenol inhibits the reaction [[6-fluorotestosterone co-treated with Norgestrel] binds to and results in increased activity of AR.L protein] (PMID 33049310)
- Norgestrel inhibits the reaction [[6-fluorotestosterone co-treated with Norgestrel] binds to and results in increased activity of AR.L protein] (PMID 33049310)
- o,p'-DDT inhibits the reaction [[6-fluorotestosterone co-treated with Norgestrel] binds to and results in increased activity of AR.L protein] (PMID 33049310)
- oryzalin inhibits the reaction [[6-fluorotestosterone co-treated with Norgestrel] binds to and results in increased activity of AR.L protein] (PMID 33049310)
- oxybenzone inhibits the reaction [[6-fluorotestosterone co-treated with Norgestrel] binds to and results in increased activity of AR.L protein] (PMID 33049310)
- pendimethalin inhibits the reaction [[6-fluorotestosterone co-treated with Norgestrel] binds to and results in increased activity of AR.L protein] (PMID 33049310)
- perfluorooctane sulfonic acid inhibits the reaction [[6-fluorotestosterone co-treated with Norgestrel] binds to and results in increased activity of AR.L protein] (PMID 33049310)
- Permethrin inhibits the reaction [[6-fluorotestosterone co-treated with Norgestrel] binds to and results in increased activity of AR.L protein] (PMID 33049310)
- phenanthrene inhibits the reaction [[6-fluorotestosterone co-treated with Norgestrel] binds to and results in increased activity of AR.L protein] (PMID 33049310)
- phenothiazine inhibits the reaction [[6-fluorotestosterone co-treated with Norgestrel] binds to and results in increased activity of AR.L protein] (PMID 33049310)
- phosalone inhibits the reaction [[6-fluorotestosterone co-treated with Norgestrel] binds to and results in increased activity of AR.L protein] (PMID 33049310)
- phoxim inhibits the reaction [[6-fluorotestosterone co-treated with Norgestrel] binds to and results in increased activity of AR.L protein] (PMID 33049310)
- prochloraz inhibits the reaction [[6-fluorotestosterone co-treated with Norgestrel] binds to and results in increased activity of AR.L protein] (PMID 33049310)
- procymidone inhibits the reaction [[6-fluorotestosterone co-treated with Norgestrel] binds to and results in increased activity of AR.L protein] (PMID 33049310)
- pronamide inhibits the reaction [[6-fluorotestosterone co-treated with Norgestrel] binds to and results in increased activity of AR.L protein] (PMID 33049310)
- Propanil inhibits the reaction [[6-fluorotestosterone co-treated with Norgestrel] binds to and results in increased activity of AR.L protein] (PMID 33049310)
- propiconazole inhibits the reaction [[6-fluorotestosterone co-treated with Norgestrel] binds to and results in increased activity of AR.L protein] (PMID 33049310)
- p-tert-amylphenol inhibits the reaction [[6-fluorotestosterone co-treated with Norgestrel] binds to and results in increased activity of AR.L protein] (PMID 33049310)
- pyrachlostrobin inhibits the reaction [[6-fluorotestosterone co-treated with Norgestrel] binds to and results in increased activity of AR.L protein] (PMID 33049310)
- pyrene inhibits the reaction [[6-fluorotestosterone co-treated with Norgestrel] binds to and results in increased activity of AR.L protein] (PMID 33049310)
- S-methyl benzo(1,2,3)thiadiazole-7-carbothioate inhibits the reaction [[6-fluorotestosterone co-treated with Norgestrel] binds to and results in increased activity of AR.L protein] (PMID 33049310)
- Spironolactone inhibits the reaction [[6-fluorotestosterone co-treated with Norgestrel] binds to and results in increased activity of AR.L protein] (PMID 33049310)
- Tamoxifen inhibits the reaction [[6-fluorotestosterone co-treated with Norgestrel] binds to and results in increased activity of AR.L protein] (PMID 33049310)
- tebuconazole inhibits the reaction [[6-fluorotestosterone co-treated with Norgestrel] binds to and results in increased activity of AR.L protein] (PMID 33049310)
- tetrachlorodian inhibits the reaction [[6-fluorotestosterone co-treated with Norgestrel] binds to and results in increased activity of AR.L protein] (PMID 33049310)
- Tetrachlorvinphos inhibits the reaction [[6-fluorotestosterone co-treated with Norgestrel] binds to and results in increased activity of AR.L protein] (PMID 33049310)
- tributyl phosphate inhibits the reaction [[6-fluorotestosterone co-treated with Norgestrel] binds to and results in increased activity of AR.L protein] (PMID 33049310)
- tributyltin inhibits the reaction [[6-fluorotestosterone co-treated with Norgestrel] binds to and results in increased activity of AR.L protein] (PMID 33049310)
- Triclosan inhibits the reaction [[6-fluorotestosterone co-treated with Norgestrel] binds to and results in increased activity of AR.L protein] (PMID 33049310)
- triflumizol inhibits the reaction [[6-fluorotestosterone co-treated with Norgestrel] binds to and results in increased activity of AR.L protein] (PMID 33049310)
- Trifluralin inhibits the reaction [[6-fluorotestosterone co-treated with Norgestrel] binds to and results in increased activity of AR.L protein] (PMID 33049310)
- Triiodothyronine inhibits the reaction [[6-fluorotestosterone co-treated with Norgestrel] binds to and results in increased activity of AR.L protein] (PMID 33049310)
- triphenyl phosphate inhibits the reaction [[6-fluorotestosterone co-treated with Norgestrel] binds to and results in increased activity of AR.L protein] (PMID 33049310)
- triphenyltin chloride inhibits the reaction [[6-fluorotestosterone co-treated with Norgestrel] binds to and results in increased activity of AR.L protein] (PMID 33049310)
- tris(1,3-dichloro-2-propyl)phosphate inhibits the reaction [[6-fluorotestosterone co-treated with Norgestrel] binds to and results in increased activity of AR.L protein] (PMID 33049310)
- triticonazole inhibits the reaction [[6-fluorotestosterone co-treated with Norgestrel] binds to and results in increased activity of AR.L protein] (PMID 33049310)
- vinclozolin inhibits the reaction [[6-fluorotestosterone co-treated with Norgestrel] binds to and results in increased activity of AR.L protein] (PMID 33049310)
- Zearalenone inhibits the reaction [[6-fluorotestosterone co-treated with Norgestrel] binds to and results in increased activity of AR.L protein] (PMID 33049310)
